Reaction: 2-(methylsulfanyl)-N6-[(2Z)-5-hydroxy-3-methylbut-2-en-1-yl]-adenosine37 in tRNA (MNXM22211) + Acceptor (MNXM8975) + H2O (WATER) = a reduced two electron carrier (MNXM36) + O2 (MNXM735438) + 2-(methylsulfanyl)-N6-prenyladenosine37 in tRNA (MNXM96316)
Not balanced or not checked.
Compounds:
- 2-(methylsulfanyl)-N6-[(2Z)-5-hydroxy-3-methylbut-2-en-1-yl]-adenosine37 in tRNA (MNXM22211; metacycM:CPD-11593), C16H21N5O11P2S*2, charge -2, SMILES [*]OP(=O)([O-])OC[C@H]1O[C@@H](N2C=NC3=C(NC/C=C(/C)CO)N=C(SC)N=C32)[C@H](O)[C@@H]1OP(=O)([O-])O[*]
- Acceptor (MNXM8975; keggC:C00028)
- H2O (WATER; mnx:WATER), H2O, charge 0, SMILES [H]O[H]
- a reduced two electron carrier (MNXM36; metacycM:Donor-H2), H4*, charge 0, SMILES [H][*]([H])([H])[H]
- O2 (MNXM735438; chebi:15379), O2, charge 0, SMILES O=O
- 2-(methylsulfanyl)-N6-prenyladenosine37 in tRNA (MNXM96316; metacycM:CPD-11592), C16H21N5O10P2S*2, charge -2, SMILES [*]OP(=O)([O-])OC[C@H]1O[C@@H](N2C=NC3=C(NCC=C(C)C)N=C(SC)N=C32)[C@H](O)[C@@H]1OP(=O)([O-])O[*]

The same reaction in each source database:
- ModelSEED: O2 + ms2i6A + Donor-H2 = H2O + Acceptor + 2-methylthio-cis-ribozeatin

Names: tRNA-(2-methylthio-N-6-(cis-hydroxy)isopentenyl adenosine)-hydroxylase activity

Source identifiers: ModelSEED rxn44641
MetaNetX MNXR191454
